Curated chemical-gene interactions, Comparative Toxicogenomics Database
Organism: Homo sapiens

The compound results in decreased expression of mRNA:
- AASS, ABAT, ABCA1, ABCA6, ABCB11, ABCB4, ABCC11, ABCC6, ABCC6P1, ABCC9, ABCG5, ABCG8, ABHD2, ACAA1, ACACB, ACAT2, ACMSD, ACNATP, ACOT1, ACOT11, ACOT12, ACOX2, ACSL1, ACSL4, ACSL5, ACSM2A, ACSM2B, ACSM3, ACSM5, ACSS1, ACSS2, ACYP2, ADAMTS17, ADAMTS3, ADAMTS6, ADAMTSL3, ADARB2, ADCY5, ADCY8, ADGRG7, ADGRV1, ADH1B, ADH4, ADH6, ADK, ADRA1A, AFF2, AFF3, AFG1L, AFM, AGMO, AGPAT2, AGT, AGXT, AGXT2, AHSG, AIG1, AKAP6, AKR1C4, AKR1C6P, AKR1D1, AKR7A3, ALB, ALDH4A1, ALDH6A1, ALDH8A1, ALDOB, AMBP, AMOTL1, ANG, ANGPTL3, ANGPTL8, ANK2, ANKHD1-EIF4EBP3, ANKRD1, ANKRD2, ANKS1B, ANO1, ANO4, ANXA10, AOC1, AOC4P, APBA1, APBB1IP, APCS, APMAP, APOA1, APOA4, APOA5, APOC3, APOH, APOM, AQP4, AQP4-AS1, AQP7P1, AQP7P2, AQP7P4, AQP9, ARB2A, ARG1, ARHGAP6, ARSB, ARSF, ART3, ASB4, ASGR1, ASPDH, ATL1, ATP13A4, ATP2B2, ATP8B4, ATRNL1, ATXN1, AURKA, AZGP1, AZGP1P1, AZGP1P2, B3GALT1, BAAT, BABAM2, BANF1P2, BANK1, BBOX1, BBS9, BCAS3, BCKDHB, BDH1, BHMT, BKGD, BMERB1, BMPR1B, BRINP1, BSN, BTBD16, BTBD9, C11orf65, C11orf86, C1orf226, C3P1, C4BPA, C4BPB, C5, C6, C8A, C8B, C8G, C9, CA3, CA9, CACNA1D (PMID 32234424)
- CACNA2D1, CACNA2D3, CADM2, CADPS2, CALML4, CALN1, CAMK1D, CAMK4, CARMIL3, CASP16P, CAT, CATSPER3, CATSPERE, CBARP, CCBE1, CCDC13-AS2, CCDC141, CCDC146, CCDC170, CCDC171, CCL16, CCN2, CCNB1, CCSER1, CDC14A, CDC20B, CDCA3, CDH1, CDH12, CDK14, CDK2AP2, CDKAL1, CDO1, CEACAM20, CEMIP, CENPA, CENPE, CEP128, CES3, CFAP20DC, CFAP418-AS1, CFAP52, CFB, CFHR1, CFHR2, CFHR3, CFHR4, CFHR5, CHN2, CIDEB, CLCNKA, CLDN14, CLDN16, CLRN3, CLYBL, CMSS1, CNGA1, CNKSR2, CNN2P3, CNTN1, CNTN5, COBL, COL18A1, COL5A2, COL8A1, COMMD1, COMMD10, COX6A2, CPB2, CPED1, CPLX1, CPN1, CPNE4, CPNE6, CPQ, CPS1, CPVL, CRB1, CRELD2, CRP, CRPPA, CTH, CTNNA3, CUX2, CX3CR1, CXCL13, CYBA, CYP2A13, CYP2A6, CYP2A7, CYP2B6, CYP2B7P, CYP2C19, CYP2C8, CYP2C9, CYP2D6, CYP2E1, CYP2U1-AS1, CYP3A7, CYP46A1, CYP4A11, CYP4A22, CYP4B1, CYP4F2, CYP4X1, CYP7A1, CYP7B1, CYP8B1, DAB1, DACH2, DAO, DBH-AS1, DCAF11, DCDC1, DCHS2, DCXR, DDC, DDR2, DDT, DENND1A, DGAT1, DGAT2, DHRS2, DHRSX, DHTKD1, DIAPH2, DIO1, DIP2C, DIRAS3, DISC1, DLG2, DMGDH, DNAH1, DNAH11, DNAH12, DNAH5, DNAH6, DOCK1, DOCK8, DPF3, DPYD, DPYS, DRGX, DUSP9, DYNC2H1, EBF1, ECM2, EDIL3, EFCAB11, EFCAB6 (PMID 32234424)
- EHHADH, ELMO1, ELP4, EML6, ENOX1, ENPP3, ENPP6, ENTPD8, EPHX2, EPM2A, ERBB4, ERICH4, ERP27, ESPL1, ESPN, ESRRG, ETNK2, EXOC3L4, EXOC4, EYA2, EYA4, F11, F12, F7, F9, FABP1, FAM151A, RUMY2, FAM78B, SACK1D, FANK1, FAR1, FARS2, FASN, FAT3, FBP1, FBXL17, FBXO15, FBXO43, FER, FER1L6, FETUB, FGA, FGB, FGD5, FGF12, FGF13, FGF14, FGFR2, FGGY, FGL2, FHIT, FHOD3, FILIP1, FITM1, FMO1, FMO5, FOLH1B, FRAS1, FRMPD2, FTO, FUOM, FUT6, FYB2, FYN, G0S2, G6PC1, GALNT13, GALNT16, GALNTL6, GAPDHP23, GAS1, GATM, GBA3, GBP7, GC, GCDH, GCGR, GCHFR, GFRA1, GHR, GIPC2, GLDC, GLRA3, GLS2, GLTPD2, GLUD1, GLUL, GLYAT, GLYATL1, GLYCTK, GMDS, GNG12-AS1, GNG7, GNMT, GPAM, GPC5, GPC6, GPD1, GPHN, GPM6A, GPR153, GPR160, GPT, GRAP, GREB1, GRID1, GRID2, GRIK4, GRIK5, GRIP1, GRM3, GRM8, GSTM1, GUCY1A2, GUCY2D, GULP1, GYS2, H2BC3, H2BC8, H3C1, HAGH, HAO2, HAVCR2, HDAC4, HHAT, HJV, HLX-AS1, HMCN1, HMCN2, HMGCS1, HMGCS2, HMMR, HNF4A-AS1, HNMT, HNRNPA1P33, HOGA1, HORMAD2-AS1, HP, HPD, HPN, HPR, HPX, HRG, HS6ST3, HSD17B2, HSD17B6, ICMT-DT, ID2, IDI1 (PMID 32234424)
- IDNK, IGF1, IGSF23, IGSF9, IL16, IMMP2L, IMPG2, INHBA, INHBC, INHBE, INPP4B, INSIG1, IQGAP2, IQUB, IRAG1, ITGA8, ITIH1, ITPR1, IYD, JAKMIP2, JPH2, KCND3, KCNH5, KCNH7, KCNH8, KCNJ3, KCNK13, KCNK5, KCNMA1, KCNQ5, KCNT2, KCTD16, KDM8, KDR, KHK, KIAA0825, KIAA1328, KIF17, KIF20A, KIF26B, KLB, KLC4, KLF12, KLF15, KLHL32, KLKB1, KMO, KNG1, KRT4, KRT5, KRT6A, LAIR1, LARGE1, LAT2, LBP, LCN12, LDB2, LDLRAD4, LEAP2, LGALS4, LHPP, LINC00261, LINC00574, LINC00702, LINC00844, LINC00880, LINC01088, LINC01093, LINC01235, LINC01239, LINC01340, LINC01524, LINC01572, LINC01580, LINC01787, LINC01954, LINC02027, LINC02166, LINC02257, LINC02269, LINC02499, LINC02535, LINGO2, LINGO4, LIPC, LIPG, LNCOC1, LPCAT3, LRBA, LRMDA, LRP1B, LRP2, LRRC37A11P, LTBP1, MAB21L4, MACROD2, MAD1L1, MAGI1, MALRD1, MAN1C1, MAP3K7CL, MARCHF1, MAT1A, MATN2, MB, MBL2, MCF2, MCHR1, MCTP1, MDGA2, MEP1B, MFSD2A, MGMT, MLIP, MMADHC-DT, MMUT, MOGAT2, MPDZ, MROH8, MSMO1, MSRA, MST1, MSTN, MT1DP, MT1F, MTMR4, MTSS1, MTTP, MUCL1, MVD, MVK, MYLK4, MYO15A, MYO16, MYOM2, MYOZ2, MYRIP, NAALADL2, NAT16, NBAS, NBPF13P, NCAN, NCKAP5, NEB, NECAB1, NEU4, NEUROG3, NFASC, NHEJ1, NINL (PMID 32234424)
- NKAIN2, NKPD1, NLGN1, NLRP6, NOL4, NOS2, NOXO1, NPAS3, NPSR1-AS1, NR0B2, NR1I3, NRXN2, NRXN3, NSDHL, NTS, NUBPL, NUGGC, OGDHL, OGFR-AS1, OLFM3, OLFML2A, OPHN1, OR10J6P, ORM1, ORM2, OSBP2, OSGEPL1-AS1, OTC, OTUD7A, OXER1, PADI2, PAGE4, PAH, PAK5, PALM3, PANK1, PARD3B, PBLD, PCCA, PCK1, PCK2, PCSK9, PDE11A, PDE1A, PDE4D, PDE7B, PDE8B, PDLIM2, PDZK1, PDZK1IP1, PECR, PEG10, PEPD, PERM1, PFKFB1, PGLYRP2, PGM5, PHYHD1, PID1, PIF1, PIK3AP1, PIK3C2G, PIPOX, PKD1L1, PKD1L2, PKHD1, PKIG, PKLR, PKN2-AS1, PLA2G12B, PLA2G1B, PLCB1, PLCG2, PLCXD1, PLG, PLK1, PLPPR1, PNPLA3, PON1, PON3, PPFIA2, PPP1R1A, PPP1R27, PPP1R3B, PPP2R2B, PPP2R5CP, PRDM16, PRDM6, PREX1, PRKAG2, PRKAR1B, PRKCE, PRKG1, PRKN, PRLR, PROC, PRODH, PROX1, PROX1-AS1, PROZ, PRR11, PRRT1, PTH1R, PTPRD, PTPRQ, QTMAN, RAB3C, RABEPK, RABGAP1L, RABGAP1L-DT, RAD51B, RALGPS1, RAP2C-AS1, RASGRF2, RASL10B, RASL11A, RBP4, RBP5, RDH16, REEP1, REEP6, REN, RETREG1, RFTN1, RGN, RGS5, RHBG, RHCE, RHEX, RIDA, RIMS2, RNF125, RNF133, RNF152, RNF157, RNF217-AS1, RNF32-DT, RNFT2, RNLS, RNU1-70P, ROBO2, RORC, RPL7AP34, RPL9P11, RPS6P25, RSRC1, RTL9, RUNDC3B, RYR2, SAA2 (PMID 32234424)
- SARDH, SAXO1, SC5D, SCAPER, SCART1, SCFD2, SCGN, SCP2, SDK1, SDK2, SEC14L5, SELENBP1, SEMA5B, SEMA6A-AS1, SEPTIN4, SERPINA10, SERPINA11, SERPINA4, SERPINC1, SERPIND1, SERPINF1, SERPINF2, SFTPD, SGCZ, SH3GL2, SH3PXD2A, SH3RF3, SH3TC2, SHANK2, SHD, SHLD1, SHMT1, SHMT2, SIGLEC1, SIM1, SLC10A1, SLC10A5, SLC10A7, SLC15A1, SLC16A12, SLC16A2, SLC22A1, SLC22A10, SLC22A25, SLC22A7, SLC22A9, SLC23A1, SLC25A21, SLC25A33, SLC25A34, SLC26A3, SLC27A5, SLC2A14, SLC2A2, SLC2A9, SLC37A4, SLC38A11, SLC38A3, SLC38A4, SLC39A11, SLC39A5, SLC47A1, SLC4A4, SLC4A5, SLC51A, SLC5A1, SLC5A12, SLC5A2, SLC5A9, SLC6A13, SLC6A20, SLC6A4, SLC7A9, SLC8A1, SLC8A3, SLCO2B1, SLIT2, SMIM24, SMOC1, SMPD3, SMPX, SMYD3, SNHG31, SNORD108, SNTB1, SNTG2, SNX29, SORD, SORD2P, SORL1, SOX5, SOX9-AS1, SPARCL1, SPATA17, SPNS2, SPOCK3, SPON1, SPP2, SPRN, SPTB, SRD5A2, SREBF1, ST18, ST6GAL1, STC1, STK31, STPG2, STX18-AS1, STX8, STXBP5-AS1, SUCNR1, SUGCT, SULT1A2, SULT1B1, SULT1E1, SULT2A1, SUPT3H, SUSD3, SUSD4, SYNDIG1L, SYNPO2, SYT7, SYT9, SYTL5, TAFA2, TAT, TDO2, TECTA, TENM1, TENM2, TF, TG, THRSP, THSD7A, TINAGL1, TJP3, TLN2, TLX1, TM6SF2, TMEM100, TMEM117, TMEM135, TMEM139, TMEM176A, TMEM178A, TMEM178B, TMEM200A, TMEM232, TMEM254-AS1, TMEM266 (PMID 32234424)
- TMEM82, TMPRSS6, TNFRSF11B, TNFSF4, TNIP3, TNS1, TPH2, TPK1, TPRG1, TRAPPC9, TRHDE, TRIM63, TST, TTC28, TTC7B, TTN, TTPA, TUBA3D, TUBA3E, TYRP1, UGT2B17, ULK4, UPB1, UPP2, UROC1, USH2A, USP30-AS1, VEPH1, VPS13B, VSNL1, VTN, WDPCP, WDR72, WNK3, WNT5B, WNT6, WWOX, XDH, XRCC4, ZBTB7C, ZG16, ZMYND12, ZNF423, ZNF470, ZNF521, ZNF648, ZNF662, ZRANB2-DT, ZRANB3, ZSCAN12P1 (PMID 32234424)
- PRKN (PMID 35690182)

The compound results in increased expression of mRNA:
- ACHE, ACTL10, ADAM19, ADGRF4, ADGRG1, AGBL5-AS1, AGR2, AKAP12, AKR1B1, AKR1B10, AKR1B15, ALDH3A1, ALOX5, ALPK2, ANK1, ANXA3, APCDD1L, APCDD1L-DT, ARHGEF37, ARL14, ARRB1, ARVCF, B3GNT3, B4GALNT1, BAIAP2L2, BATF3, BAX, BCL2L15, BDKRB2, BHLHE40-AS1, BHLHE41, BMF, C2CD4A, C6orf141, CA12, CACNB3, CALB2, CBR3, CCRL2, CD22, CD44, CD9, CDR2L, CEACAM1, CPA4, CPA5, CPB2-AS1, CPNE2, CRYBG2, CTXN1, CXXC4, CYP1A1, CYP1A2, CYP1B1, DBNDD1, DEFB1, DHRS9, DRAXIN, DSC2, DUSP15, EEF1A2, EHBP1L1, ELAPOR1, EPS8L3, EREG, ERLN, ESAM, EVA1B, F2RL2, FAM167A, FAM171A2, FBLIM1, FILIP1L, FLRT2, FOSL1, FOXA3, FST, FXYD5, GAD1, GCNT3, GDF11, GDF15, GDNF, GEM, GFPT2, GJA3, GLA, GLIPR1, GLIPR2, GOLGA8S, GPC2, GPR87, GPRC5A, GPRC5B, GPRIN1, GPSM1, GRIN2C, HES2, HMGA1, HOMER3, HOXB9, HTR3A, IER3, IL1B, IL33R, IMPDH1, INKA2, ITGA11, ITGA2, ITGAX, ITPR3, KCNV1, KCTD15, KRT20, LASP1, LFNG, LIF, LINC00460, LINC00887, LINC01085, LINC01411, LINC01564, LINC02381, LINC02762, LMO2, LRFN1, LRP8, LUCAT1, LY96, LYPD1, MARCKS, MARCKSL1, MAST4-AS1, MB21D2, MDK, MELTF, MILR1, MIR3189, MLKL, MLPH, MMP10, MMP12, MPP3, MST1R, MSX2P1, MTMR11, MUC13, MYRF, NBEAL2, NBL1 (PMID 32234424)
- NCF2, NECTIN4, NEFL, NES, NFE2L3, NGFR, NKD2, NMRAL2P, NOSTRIN, NPAS1, NPY1R, NPY5R, OVGP1, PANX2, PCDHAC2, PDLIM3, PDLIM7, PFKP, PGM2L1, PINCR, PKN1, PLA2G4C, PLEKHG4, PLEKHN1, PLXNA3, PMEPA1, PNMA2, PPM1J, PROCR, PRR5L, PRR7, PSMD10P2, PTHLH, PWWP2B, RAB3IL1, RAC2, RAP1GAP, RASD1, RASGRP1, RASSF3, RASSF6, RFPL4A, RHBDF2, RHEBL1, RHPN1, RIN1, RRAD, RRN3P2, S100A11, S100A14, S100A2, S1PR2, SCRN1, SDR16C5, SERINC2, SERPINB2, SERPINE2, SLAMF7, SLC29A1, SLC37A2, SLC3A1, SLC3A2, SLC44A2, SLC4A11, SLC5A11, SLC6A6, SLC7A11, SNHG27, SNORA13, SOX4, SPP1, SRC, SRPX2, SYT13, SYTL1, TAC1, TEAD2, TFPI2, THSD1, TLR6, TMC6, TMEM132A, TMEM156, TMEM44, TMSB10, TNFRSF10A, TNFRSF11A, TNFRSF9, TOX3, TRAV8-5, TRIM31, TSPAN15, TTC39A-AS1, TUBA1A, TYRO3, UGT2B11, UGT2B15, VDR, VSIG1, VWA5B2, WNT10B, WNT4, WNT7B, ZG16B, ZNF709, ZNF726, ZNF878, ZP1 (PMID 32234424)

The compound results in decreased activity of protein:
- GSTA1, GSTM1, GSTP1 (PMID 8620581)

The compound results in increased phosphorylation of protein:
- ATM, ATR (PMID 28818686)

The compound results in increased activity of protein:
- CASP3 (PMID 28818686)

The compound results in increased cleavage of protein:
- PARP1 (PMID 28818686)

Effects on cell and tissue processes:
- the compound results in increased apoptotic process, in HT29 Cells (PMID 28818686)
- the compound results in increased cellular response to DNA damage stimulus, in HT29 Cells (PMID 26542539)
- the compound results in increased DNA modification, in Liver (PMID 28326452)

Compound: methyleugenol (MeSH C005223)
